Curated chemical-gene interactions, Comparative Toxicogenomics Database (part 4 of 7)
Organism: Homo sapiens

- glyoxalbis(N(4)-methylthiosemicarbazonato)copper(II) inhibits the reaction [the compound affects the localization of TARDBP protein] (PMID 22879928)
- the compound promotes the reaction [TARDBP protein binds to TARDBP protein] (PMID 30372676)
- pyrazolanthrone promotes the reaction [the compound results in increased expression of TARDBP protein modified form] (PMID 22879928)
- WNT1 protein inhibits the reaction [the compound results in decreased expression of TCF7L1 mRNA] (PMID 30171970)
- [Celecoxib co-treated with the compound] results in increased expression of TFEB mRNA (PMID 33160981)
- Celecoxib inhibits the reaction [the compound results in increased expression of TFEB mRNA] (PMID 33160981)
- Resveratrol inhibits the reaction [the compound results in increased expression of TGFB1 protein] (PMID 22493042)
- sodium bisulfide inhibits the reaction [the compound results in increased expression of TGFB1 protein] (PMID 30265375)
- TNC protein affects the reaction [the compound results in increased expression of TGFB1 protein] (PMID 34463846)
- Triamcinolone Acetonide inhibits the reaction [the compound results in increased expression of TGFB1 mRNA] (PMID 15728566)
- THBS1 protein affects the reaction [the compound results in increased expression of THBS1 protein] (PMID 30419666)
- TIMM17A mutant form results in decreased susceptibility to the compound (PMID 24315374)
- fasudil inhibits the reaction [the compound results in decreased expression of TJP1 protein] (PMID 30088170)
- epigallocatechin gallate inhibits the reaction [the compound results in increased expression of TLR2 protein] (PMID 27890776)
- epigallocatechin gallate inhibits the reaction [the compound results in increased expression of TLR4 protein] (PMID 27890776)
- ethyl 6-(N-(2-chloro-4-fluorophenyl)sulfamoyl)cyclohex-1-ene-1-carboxylate inhibits the reaction [the compound results in increased expression of TLR4 protein] (PMID 27890776)
- TNC protein affects the reaction [the compound results in increased expression of TLR4 protein] (PMID 34463846)
- [the compound co-treated with Antigens, Dermatophagoides] results in decreased expression of TLR7 mRNA (PMID 34097952)
- epigallocatechin gallate inhibits the reaction [the compound results in increased expression of TLR9 protein] (PMID 27890776)
- Melatonin inhibits the reaction [the compound results in increased expression of TLR9 protein] (PMID 37028639)
- TLR9 protein promotes the reaction [the compound results in increased expression of and results in increased secretion of TNF protein] (PMID 28363843)
- TLR9 protein promotes the reaction [the compound results in increased expression of TNF mRNA] (PMID 28363843)
- betadex analog promotes the reaction [ferulic acid inhibits the reaction [the compound results in increased expression of TNF protein]] (PMID 37615264)
- epigallocatechin gallate inhibits the reaction [the compound results in increased expression of and results in increased secretion of TNF protein] (PMID 27890776)
- ethyl 6-(N-(2-chloro-4-fluorophenyl)sulfamoyl)cyclohex-1-ene-1-carboxylate inhibits the reaction [the compound results in increased expression of TNF protein] (PMID 27890776)
- fasudil inhibits the reaction [the compound results in increased secretion of TNF protein] (PMID 30088170)
- ferulic acid inhibits the reaction [the compound results in increased expression of TNF protein] (PMID 37615264)
- the compound results in increased expression of and results in increased secretion of TNF protein (PMID 27890776, 28363843, 28474156)
- pyrazolanthrone inhibits the reaction [the compound results in increased expression of and results in increased secretion of TNF protein] (PMID 28474156)
- Resveratrol inhibits the reaction [the compound results in increased expression of TNF protein] (PMID 22493042)
- TNFAIP6 protein inhibits the reaction [the compound results in increased expression of TNF mRNA] (PMID 24912639, 26313688)
- TNF protein results in decreased susceptibility to the compound (PMID 1850207)
- the compound results in increased expression of and affects the localization of TNFRSF10B protein (PMID 28414160)
- [the compound co-treated with Antigens, Dermatophagoides] results in decreased expression of TOP2A mRNA (PMID 34097952)
- the compound promotes the reaction [Trientine results in increased phosphorylation of TP53 protein] (PMID 11369509)
- [the compound co-treated with Antigens, Dermatophagoides] results in increased expression of TRAF1 mRNA (PMID 34097952)
- epigallocatechin gallate inhibits the reaction [the compound results in increased expression of TRAF6 protein] (PMID 27890776)
- [Pesticides results in increased abundance of the compound] which results in increased secretion of TSHB protein (PMID 31362416)
- [the compound co-treated with Antigens, Dermatophagoides] results in increased expression of TSPAN3 mRNA (PMID 34097952)
- TXN protein results in decreased susceptibility to the compound (PMID 10754530, 16024017, 19735704)
- TXNIP protein results in increased susceptibility to the compound (PMID 12054598)
- UCP2 protein results in decreased susceptibility to the compound (PMID 16054055)
- Triamcinolone Acetonide inhibits the reaction [the compound results in increased expression of VEGFA mRNA] (PMID 15728566)
- sodium bisulfide inhibits the reaction [the compound results in increased expression of VIM protein] (PMID 30265375)

Effects on cell and tissue processes:
- PSEN1 protein mutant form affects the reaction [the compound affects action potential initiation], in Embryo, Mammalian, Hippocampus, Neurons, Cells, Cultured (PMID 31467635)
- Curcumin promotes the reaction [the compound results in increased aerobic respiration], in Neural Stem Cells, Cell Line, Tumor (PMID 27003823)
- the compound results in increased aerobic respiration, in Neural Stem Cells, Cell Line, Tumor (PMID 27003823)
- the compound inhibits the reaction [benzyloxycarbonylleucyl-leucyl-leucine aldehyde results in increased aggresome assembly], in Neural Stem Cells, Cell Line, Tumor (PMID 26409479)
- [Lithium Chloride results in increased abundance of Lithium] inhibits the reaction [the compound results in increased apoptotic DNA fragmentation], in Neurons, Cell Line, Tumor (PMID 26074776)
- the compound results in increased apoptotic DNA fragmentation, in Neurons, Cell Line, Tumor (PMID 26074776)
- [the compound co-treated with Maneb] results in increased apoptotic nuclear changes, in Mesenchymal Stem Cells, Neurons (PMID 34897981)
- the compound results in increased apoptotic nuclear changes, in Mesenchymal Stem Cells, Neurons (PMID 34897981)
- Plant Extracts inhibits the reaction [[the compound co-treated with Maneb] results in increased apoptotic nuclear changes], in Mesenchymal Stem Cells, Neurons (PMID 34897981)
- Acetylcysteine inhibits the reaction [the compound results in increased apoptotic process], in A549 Cells (PMID 33592258)
- aspirin eugenol ester inhibits the reaction [the compound results in increased apoptotic process], in A549 Cells (PMID 33592258)
- BCL2 protein inhibits the reaction [the compound results in increased apoptotic process], in Neurons, Cell Line, Tumor (PMID 18056701)
- benzyloxycarbonyl-valyl-alanyl-aspartic acid analog inhibits the reaction [the compound results in increased apoptotic process], in Neurons, Cell Line, Tumor (PMID 18056701)
- benzyloxycarbonyl-valyl-alanyl-aspartic acid deficiency inhibits the reaction [the compound results in increased apoptotic process], in Brain, Cell Line, Tumor (PMID 22987761)
- Curcumin inhibits the reaction [the compound results in increased apoptotic process], in Neurons, Cell Line, Tumor (PMID 27793699)
- Cycloheximide inhibits the reaction [the compound results in increased apoptotic process], in Neurons, Cell Line, Tumor (PMID 18056701)
- HSPA1L protein inhibits the reaction [the compound results in increased apoptotic process], in Dopaminergic Neurons (PMID 24887138)
- Isoxazoles inhibits the reaction [[Maneb promotes the reaction [SNCA gene mutant form results in increased susceptibility to the compound]] which results in increased apoptotic process], in Dopaminergic Neurons, Cells, Cultured (PMID 24290359)
- Isoxazoles inhibits the reaction [[the compound promotes the reaction [SNCA gene mutant form results in increased susceptibility to Maneb]] which results in increased apoptotic process], in Dopaminergic Neurons, Cells, Cultured (PMID 24290359)
- kaempferol inhibits the reaction [the compound results in increased apoptotic process], in Neurons, Cell Line, Tumor (PMID 20594614)
- [Lithium Chloride results in increased abundance of Lithium] inhibits the reaction [[the compound results in increased apoptotic process] which results in increased expression of ANXA5 protein], in Neurons, Cell Line, Tumor (PMID 26074776)
- [Maneb promotes the reaction [SNCA gene mutant form results in increased susceptibility to the compound]] which results in increased apoptotic process, in Dopaminergic Neurons, Cells, Cultured (PMID 24290359)
- MIR34A mRNA inhibits the reaction [[Lithium Chloride results in increased abundance of Lithium] inhibits the reaction [[the compound results in increased apoptotic process] which results in increased expression of ANXA5 protein]], in Neurons, Cell Line, Tumor (PMID 26074776)
- NFE2L2 protein affects the reaction [[Lithium Chloride results in increased abundance of Lithium] inhibits the reaction [[the compound results in increased apoptotic process] which results in increased expression of ANXA5 protein]], in Neurons, Cell Line, Tumor (PMID 26074776)
- oren gedoku to inhibits the reaction [the compound results in increased apoptotic process], in Neurons, Cell Line, Tumor (PMID 33383311)
- [the compound co-treated with Maneb co-treated with PRKN protein] results in increased apoptotic process, in Neurons, Cell Line, Tumor (PMID 23985028)
- [the compound co-treated with Maneb] results in increased apoptotic process, in Neurons, Cell Line, Tumor (PMID 23985028)
- [the compound promotes the reaction [SNCA gene mutant form results in increased susceptibility to Maneb]] which results in increased apoptotic process, in Dopaminergic Neurons, Cells, Cultured (PMID 24290359)
- the compound results in increased apoptotic process, in Mammary Glands, Human, Cell Line, Tumor (PMID 16213648)
- the compound results in increased apoptotic process, in Embryonic Structures, Neurons, Cell Line, Transformed (PMID 24060684)
- the compound results in increased apoptotic process, in Prostate, Cell Line, Tumor (PMID 24530478)
- the compound results in increased apoptotic process, in Embryonic Structures, Neural Stem Cells (PMID 23807224)
- the compound results in increased apoptotic process, in Brain, Cell Line, Tumor (PMID 22987761)
- the compound results in increased apoptotic process, in Neural Stem Cells, Cell Line, Transformed (PMID 25314302)
- the compound results in increased apoptotic process, in Dopaminergic Neurons, Cell Line, Tumor (PMID 24130211)
- the compound results in increased apoptotic process, in Neurons, Cell Line, Tumor (PMID 18056701, 20594614, 26074776)
- the compound results in increased apoptotic process, in A549 Cells (PMID 30144575, 33592258)
- the compound results in increased apoptotic process, in Human Umbilical Vein Endothelial Cells (PMID 30698896)
- the compound results in increased apoptotic process, in Fetal Blood, Neural Stem Cells, Cells, Cultured (PMID 31400064)
- the compound results in increased apoptotic process, in Kidney Tubules, Proximal, Cell Line, Transformed (PMID 39059605)
- [the compound results in increased apoptotic process] which results in increased expression of ANXA5 protein, in Neurons, Cell Line, Tumor (PMID 26074776)
- Phloretin inhibits the reaction [SYT1 protein inhibits the reaction [the compound results in increased apoptotic process]], in Kidney Tubules, Proximal, Cell Line, Transformed (PMID 39059605)
- PRDX6 protein inhibits the reaction [the compound results in increased apoptotic process], in Hippocampus, Cell Line, Transformed (PMID 26447207)
- PRKN protein inhibits the reaction [the compound results in increased apoptotic process], in A549 Cells (PMID 30144575)
- SYT1 protein inhibits the reaction [the compound results in increased apoptotic process], in Kidney Tubules, Proximal, Cell Line, Transformed (PMID 39059605)
- Tetrachlorodibenzodioxin inhibits the reaction [the compound results in increased apoptotic process], in Mammary Glands, Human, Cell Line, Tumor (PMID 16213648)
- TP53 mutant form inhibits the reaction [[the compound co-treated with Maneb co-treated with PRKN protein] results in increased apoptotic process], in Neurons, Cell Line, Tumor (PMID 23985028)
- WNT1 protein inhibits the reaction [the compound results in increased apoptotic process], in Brain, Lateral Ventricles, Neural Stem Cells, Cells, Cultured (PMID 30171970)
- the compound results in increased astrocyte activation, in Brain, Astrocytes, Cell Line, Tumor (PMID 30280190)
- naringenin inhibits the reaction [[the compound affects ATP metabolic process] which results in decreased abundance of Adenosine Triphosphate], in Neurons, Cell Line, Tumor (PMID 34655599)
- the compound affects ATP metabolic process, in Neurons, Cell Line, Tumor (PMID 34655599)
- [the compound affects ATP metabolic process] which results in decreased abundance of Adenosine Triphosphate, in Neurons, Cell Line, Tumor (PMID 34655599)
- WNT1 protein inhibits the reaction [the compound results in increased autophagosome], in Brain, Lateral Ventricles, Neural Stem Cells, Cells, Cultured (PMID 30171970)
- the compound results in increased autophagosome organization, in Dermis, Fibroblasts, Cells, Cultured (PMID 22982048)
- the compound results in increased autophagy, in A549 Cells (PMID 30144575)
- the compound results in decreased cell adhesion, in A549 Cells (PMID 29495171)
- 2-(4-morpholinyl)-8-phenyl-4H-1-benzopyran-4-one affects the reaction [ARL6IP5 protein affects the reaction [the compound results in increased cell death]], in Neurons, Cell Line, Tumor (PMID 28428137)
- 6-Aminonicotinamide inhibits the reaction [SNCA protein mutant form promotes the reaction [the compound results in increased cell death]], in Dopaminergic Neurons, Cell Line, Transformed (PMID 27324791)
- 6-Aminonicotinamide inhibits the reaction [SNCA protein promotes the reaction [the compound results in increased cell death]], in Dopaminergic Neurons, Cell Line, Transformed (PMID 27324791)
- 7-nitroindazole inhibits the reaction [the compound results in increased cell death], in Neurons, Cell Line, Tumor (PMID 19526292)
- acetovanillone affects the reaction [the compound results in increased cell death], in Astrocytes, Cell Line, Tumor (PMID 22289031)
- ARL6IP5 protein affects the reaction [the compound results in increased cell death], in Neurons, Cell Line, Tumor (PMID 28428137)
- Ascorbic Acid inhibits the reaction [SNCA protein mutant form promotes the reaction [the compound results in increased cell death]], in Dopaminergic Neurons, Cell Line, Transformed (PMID 27324791)
- Ascorbic Acid inhibits the reaction [SNCA protein promotes the reaction [the compound results in increased cell death]], in Dopaminergic Neurons, Cell Line, Transformed (PMID 27324791)
- benzyloxycarbonyl-valyl-alanyl-aspartic acid analog inhibits the reaction [the compound results in increased cell death], in Neurons, Cell Line, Tumor (PMID 18056701)
- calpeptin inhibits the reaction [the compound results in increased cell death], in Neurons, Cell Line, Tumor (PMID 24509835)
- copper-thiosemicarbazone complex analog inhibits the reaction [the compound results in increased cell death], in Bone Marrow, Cell Line, Tumor (PMID 22879928)
- cupric chloride inhibits the reaction [the compound results in increased cell death], in Bone Marrow, Cell Line, Tumor (PMID 22879928)
- Curcumin promotes the reaction [the compound results in increased cell death], in Neurons, Cell Line, Tumor (PMID 19526292)
- Cycloheximide inhibits the reaction [the compound results in increased cell death], in Neurons, Cell Line, Tumor (PMID 18056701)
- diacetylbis(4-methylthiosemicarbazonato)copper(II) inhibits the reaction [the compound results in increased cell death], in Bone Marrow, Cell Line, Tumor (PMID 22879928)
- Ellagic Acid inhibits the reaction [the compound results in increased cell death], in Lung, Cell Line, Tumor (PMID 23546295)
- epigallocatechin gallate inhibits the reaction [the compound results in increased cell death], in Lung, Cell Line, Tumor (PMID 27890776)
- Ethinyl Estradiol affects the reaction [the compound results in increased cell death], in Caco-2 Cells (PMID 24685904)
- Genistein affects the reaction [the compound results in increased cell death], in Caco-2 Cells (PMID 24685904)
- Glucose deficiency inhibits the reaction [SNCA protein mutant form promotes the reaction [the compound results in increased cell death]], in Dopaminergic Neurons, Cell Line, Transformed (PMID 27324791)
- Glucose deficiency inhibits the reaction [SNCA protein promotes the reaction [the compound results in increased cell death]], in Dopaminergic Neurons, Cell Line, Transformed (PMID 27324791)
- glyoxalbis(N(4)-methylthiosemicarbazonato)copper(II) inhibits the reaction [the compound results in increased cell death], in Bone Marrow, Cell Line, Tumor (PMID 22879928)
- JW74 compound inhibits the reaction [the compound results in increased cell death], in Neurons, Cell Line, Tumor (PMID 30205152)
- kaempferol inhibits the reaction [the compound results in increased cell death], in Bronchi, Epithelial Cells, Cell Line, Transformed (PMID 25177032)
- LGK974 inhibits the reaction [the compound results in increased cell death], in Neurons, Cell Line, Tumor (PMID 30205152)
- Melatonin affects the reaction [the compound results in increased cell death], in Astrocytes, Cell Line, Tumor (PMID 22289031)
- N-(2-(2-methoxy-6H-dipyrido(2,3-a-3,2-e)pyrrolizin-11-yl)ethyl)-2-furamide inhibits the reaction [the compound results in increased cell death], in Astrocytes, Cell Line, Tumor (PMID 22289031)
- N-(2-(2-methoxy-6H-dipyrido(2,3-a-3,2-e)pyrrolizin-11-yl)ethyl)-2-furamide inhibits the reaction [the compound results in increased cell death], in HEK293 Cells (PMID 22289031)
- naringenin inhibits the reaction [the compound results in increased cell death], in Bronchi, Cell Line, Transformed (PMID 24561720)
- NFE2L2 protein affects the reaction [naringenin inhibits the reaction [the compound results in increased cell death]], in Bronchi, Cell Line, Transformed (PMID 24561720)
- NFE2L2 protein affects the reaction [Thioctic Acid inhibits the reaction [the compound results in increased cell death]], in Bronchi, Cell Line, Transformed (PMID 23649336)
- Nitroprusside promotes the reaction [the compound results in increased cell death], in Neurons, Cell Line, Tumor (PMID 19526292)
- NQO2 protein affects the reaction [N-(2-(2-methoxy-6H-dipyrido(2,3-a-3,2-e)pyrrolizin-11-yl)ethyl)-2-furamide inhibits the reaction [the compound results in increased cell death]], in Astrocytes, Cell Line, Tumor (PMID 22289031)
- NQO2 protein affects the reaction [the compound results in increased cell death], in Astrocytes, Cell Line, Tumor (PMID 22289031)
- [the compound co-treated with Levodopa] promotes the reaction [SNCA protein results in increased cell death], in Dopaminergic Neurons, Cell Line, Transformed (PMID 21735318)
- the compound promotes the reaction [Dopamine promotes the reaction [SNCA protein results in increased cell death]], in Dopaminergic Neurons, Cell Line, Transformed (PMID 21735318)
- the compound results in increased cell death, in Caco-2 Cells (PMID 24685904)
- the compound results in increased cell death, in Bone Marrow, Cell Line, Tumor (PMID 22879928)
- the compound results in increased cell death, in Bronchi, Epithelial Cells, Cell Line, Transformed (PMID 25177032)
- the compound results in increased cell death, in Bronchi, Cell Line, Transformed (PMID 23649336, 24561720)
- the compound results in increased cell death, in Lung, Cell Line, Tumor (PMID 22289031, 22996356, 23546295)
- the compound results in increased cell death, in Neurons, Cell Line, Tumor (PMID 18056701, 19526292, 21651901)
- the compound results in increased cell death, in Astrocytes, Cell Line, Tumor (PMID 22289031)
- the compound results in increased cell death, in HEK293 Cells (PMID 22289031)
- the compound results in increased cell death, in Cerebral Cortex, Neurons, Cells, Cultured (PMID 26447207)
- Plant Extracts inhibits the reaction [the compound results in increased cell death], in Lung, Cell Line, Tumor (PMID 24141985)
- PRDX6 protein inhibits the reaction [the compound results in increased cell death], in Cerebral Cortex, Neurons, Cells, Cultured (PMID 26447207)
- Probenecid affects the reaction [Ethinyl Estradiol affects the reaction [the compound results in increased cell death]], in Caco-2 Cells (PMID 24685904)
- Probenecid affects the reaction [Genistein affects the reaction [the compound results in increased cell death]], in Caco-2 Cells (PMID 24685904)
- [PSEN1 protein mutant form results in increased susceptibility to the compound] which results in increased cell death, in Embryo, Mammalian, Hippocampus, Neurons, Cells, Cultured (PMID 31467635)
- Quercetin inhibits the reaction [the compound results in increased cell death], in Lung, Cell Line, Tumor (PMID 22996356)
- SNCA protein mutant form promotes the reaction [the compound results in increased cell death], in Dopaminergic Neurons, Cell Line, Transformed (PMID 27324791)
- SNCA protein promotes the reaction [the compound results in increased cell death], in Dopaminergic Neurons, Cell Line, Transformed (PMID 27324791)
- SOD1 protein modified form inhibits the reaction [the compound results in increased cell death], in Neurons, Cell Line, Tumor (PMID 21651901)
- STF-31 inhibits the reaction [SNCA protein mutant form promotes the reaction [the compound results in increased cell death]], in Dopaminergic Neurons, Cell Line, Transformed (PMID 27324791)
- STF-31 inhibits the reaction [SNCA protein promotes the reaction [the compound results in increased cell death]], in Dopaminergic Neurons, Cell Line, Transformed (PMID 27324791)
- Thioctic Acid inhibits the reaction [the compound results in increased cell death], in Bronchi, Cell Line, Transformed (PMID 23649336)
- U 0126 affects the reaction [ARL6IP5 protein affects the reaction [the compound results in increased cell death]], in Neurons, Cell Line, Tumor (PMID 28428137)
- acetovanillone inhibits the reaction [[the compound co-treated with Maneb] results in decreased cell growth], in Dopaminergic Neurons, Cell Line, Tumor (PMID 30797899)
- Curcumin affects the reaction [the compound results in decreased cell growth], in Neurons, Cell Line, Tumor (PMID 27793699)
- Deferoxamine inhibits the reaction [[the compound co-treated with Maneb] results in decreased cell growth], in Dopaminergic Neurons, Cell Line, Tumor (PMID 30797899)
- ferrostatin-1 inhibits the reaction [Hydrogen Peroxide promotes the reaction [[the compound co-treated with Maneb] results in decreased cell growth]], in Dopaminergic Neurons, Cell Line, Tumor (PMID 30797899)
- ferrostatin-1 inhibits the reaction [[the compound co-treated with Maneb] results in decreased cell growth], in Dopaminergic Neurons, Cell Line, Tumor (PMID 30797899)
- ferrostatin-1 inhibits the reaction [Tetradecanoylphorbol Acetate promotes the reaction [[the compound co-treated with Maneb] results in decreased cell growth]], in Dopaminergic Neurons, Cell Line, Tumor (PMID 30797899)
- ferrous chloride inhibits the reaction [acetovanillone inhibits the reaction [[the compound co-treated with Maneb] results in decreased cell growth]], in Dopaminergic Neurons, Cell Line, Tumor (PMID 30797899)
- ferrous chloride promotes the reaction [[the compound co-treated with Maneb] results in decreased cell growth], in Dopaminergic Neurons, Cell Line, Tumor (PMID 30797899)
- Hydrogen Peroxide promotes the reaction [[the compound co-treated with Maneb] results in decreased cell growth], in Dopaminergic Neurons, Cell Line, Tumor (PMID 30797899)
- liproxstatin-1 inhibits the reaction [[the compound co-treated with Maneb] results in decreased cell growth], in Dopaminergic Neurons, Cell Line, Tumor (PMID 30797899)
- [the compound co-treated with Maneb] results in decreased cell growth, in Dopaminergic Neurons, Cell Line, Tumor (PMID 30797899)
- the compound results in decreased cell growth, in Astrocytes, Cell Line, Tumor (PMID 29454966)
- the compound results in decreased cell growth, in A549 Cells (PMID 30144575)
- the compound results in decreased cell growth, in Foreskin, Fibroblasts, Cell Line (PMID 30243747)
- the compound results in decreased cell growth, in Neurons, Cell Line, Tumor (PMID 27793699)
- Plant Extracts inhibits the reaction [the compound results in decreased cell growth], in Foreskin, Fibroblasts, Cell Line (PMID 30243747)
- setanaxib inhibits the reaction [[the compound co-treated with Maneb] results in decreased cell growth], in Dopaminergic Neurons, Cell Line, Tumor (PMID 30797899)
- Tetradecanoylphorbol Acetate promotes the reaction [[the compound co-treated with Maneb] results in decreased cell growth], in Dopaminergic Neurons, Cell Line, Tumor (PMID 30797899)
- WNT1 protein inhibits the reaction [the compound results in decreased cell growth], in Brain, Lateral Ventricles, Neural Stem Cells, Cells, Cultured (PMID 30171970)
- [CCN2 protein co-treated with the compound] affects cell migration, in Lung, Cell Line (PMID 26129822)
- 7-nitroindazole inhibits the reaction [the compound results in decreased cell population proliferation], in Neurons, Cell Line, Tumor (PMID 19526292)
- CAT protein inhibits the reaction [the compound results in decreased cell population proliferation], in Neuroglia, Cell Line, Tumor (PMID 24866057)
- [CCN2 protein co-treated with the compound] affects cell population proliferation, in Lung, Cell Line (PMID 26129822)
- HSPA1L protein inhibits the reaction [the compound results in decreased cell population proliferation], in Dopaminergic Neurons (PMID 24887138)
- Nitroprusside promotes the reaction [the compound results in decreased cell population proliferation], in Neurons, Cell Line, Tumor (PMID 19526292)
- the compound affects cell population proliferation, in Astrocytes, Cell Line, Tumor (PMID 29454966)
- the compound results in decreased cell population proliferation, in Embryonic Structures, Neurons, Cell Line, Transformed (PMID 24060684)
- the compound results in decreased cell population proliferation, in Prostate, Cell Line, Tumor (PMID 24530478)
- the compound results in decreased cell population proliferation, in Embryonic Structures, Neural Stem Cells (PMID 23807224)
- the compound results in decreased cell population proliferation, in Neuroglia, Cell Line, Tumor (PMID 24866057)
- the compound results in decreased cell population proliferation, in Neurons, Cell Line, Tumor (PMID 19526292)
- WNT1 protein inhibits the reaction [the compound results in decreased cell population proliferation], in Brain, Lateral Ventricles, Neural Stem Cells, Cells, Cultured (PMID 30171970)
- Deferoxamine inhibits the reaction [[the compound affects cellular iron ion homeostasis] which results in increased abundance of Iron], in A549 Cells (PMID 37507096)
- ferrostatin-1 inhibits the reaction [[the compound affects cellular iron ion homeostasis] which results in increased abundance of Iron], in A549 Cells (PMID 37507096)
- liproxstatin-1 inhibits the reaction [[the compound affects cellular iron ion homeostasis] which results in increased abundance of Iron], in A549 Cells (PMID 37507096)
- NFE2L2 protein inhibits the reaction [[the compound affects cellular iron ion homeostasis] which results in increased abundance of Iron], in A549 Cells (PMID 37507096)
- the compound affects cellular iron ion homeostasis, in A549 Cells (PMID 37507096)
- [the compound affects cellular iron ion homeostasis] which results in increased abundance of Iron, in A549 Cells (PMID 37507096)
- [[the compound affects cellular iron ion homeostasis] which results in increased abundance of Iron] which results in increased ferroptosis, in A549 Cells (PMID 37507096)
- 3-(4-(morpholin-4-yl)-7H-pyrrolo(2,3-d)pyrimidin-5-yl)benzonitrile inhibits the reaction [the compound results in decreased cellular metabolic process], in HEK293 Cells (PMID 31311324)
- 3-(4-(morpholin-4-yl)-7H-pyrrolo(2,3-d)pyrimidin-5-yl)benzonitrile inhibits the reaction [the compound results in decreased cellular metabolic process], in Neurons, Cell Line, Tumor (PMID 31311324)

Compound: Paraquat (MeSH D010269)
